desmosterol + reduced [NADPH--hemoprotein reductase] + O2 = (24S)-25-epoxycholesterol + oxidized [NADPH--hemoprotein reductase] + H2O + H(+)
Rhea reaction RHEA:53232

Participants:
- desmosterol: CHEBI:17737; formula C27H44O, charge 0; SMILES CC(C)=CCC[C@@H](C)[C@H]1CC[C@H]2[C@@H]3CC=C4C[C@@H](O)CC[C@]4(C)[C@H]3CC[C@]12C
- reduced [NADPH--hemoprotein reductase]: GENERIC:11964; reactive part FMNH2 (CHEBI:57618)
- O2 [dioxygen]: CHEBI:15379; formula O2, charge 0; SMILES O=O
- (24S)-25-epoxycholesterol [24(S),25-epoxycholesterol]: CHEBI:41633; formula C27H44O2, charge 0; SMILES C[C@H](CC[C@@H]1OC1(C)C)[C@H]1CC[C@H]2[C@@H]3CC=C4C[C@@H](O)CC[C@]4(C)[C@H]3CC[C@]12C
- oxidized [NADPH--hemoprotein reductase]: GENERIC:11965; reactive part FMN (CHEBI:58210)
- H2O [water]: CHEBI:15377; formula H2O, charge 0; SMILES O
- H(+) [hydron]: CHEBI:15378; formula H, charge 1; SMILES [H+]
Reaction SMILES (left to right): [H][C@@]12C/C=C3/C[C@@H](O)CC[C@]3(C)[C@@]1([H])CC[C@@]1(C)[C@@]2([H])CC[C@]1([H])[C@H](C)CCC=C(C)C.CC1=C(C)C=C2C(=C1)NC1=C(NC(=O)NC1=O)N2C[C@H](O)[C@H](O)[C@H](O)COP(=O)([O-])[O-].O=O>>[H][C@@]12C/C=C3/C[C@@H](O)CC[C@]3(C)[C@@]1([H])CC[C@@]1(C)[C@@]2([H])CC[C@]1([H])[C@H](C)CC[C@]1([H])OC1(C)C.CC1=C(C)C=C2C(=C1)/N=C1/C(=O)[N-]C(=O)N=C1N2C[C@H](O)[C@H](O)[C@H](O)COP(=O)([O-])[O-].[H]O[H].[H+]
Status: approved, chemically balanced.

Enzymes curated in Swiss-Prot (2 proteins, 2 organisms):
- Homo sapiens (Human): CYP46A1, Cholesterol 24-hydroxylase (Q9Y6A2; physiological direction left-to-right; experimental; PMID:25017465)
- Mus musculus (Mouse): Cyp46a1, Cholesterol 24-hydroxylase (Q9WVK8; physiological direction left-to-right; by similarity)

Literature: PMID:25017465
